Schematic diagram summarizing the function of PRAME and PRAME-induced PI3K/AKT/mTOR signaling pathway
DNA hypomethylation-activated PRAME drives early-stage lung adenocarcinoma recurrence via ZNF740 and PI3K/AKT/mTOR signaling. Guo-Nian Zhu, et al. Transl Lung Cancer Res. 2026 Apr 26;15(4). PMC13186639, F6

Schematic diagram summarizing the function of PRAME and PRAME-induced PI3K/AKT/mTOR signaling pathway. PRAME, preferentially expressed antigen in melanoma

Text mining of the figure suggests these Homo sapiens genes: PRAME, ZNF740, MTOR
